Pathway: prostaglandin biosynthesis
Organism: Bos taurus (Bovine)

Class: Lipid metabolism

Member: Cytosolic phospholipase A2, gene PLA2G4A, UniProt A4IFJ5, EC 3.1.1.4, 3.1.1.5
  a 1,2-diacyl-sn-glycero-3-phosphocholine + H2O => a 1-acyl-sn-glycero-3-phosphocholine + a fatty acid + H(+) [RHEA:15801]
  a 1-O-alkyl-2-acyl-sn-glycero-3-phosphocholine + H2O => a 1-O-alkyl-sn-glycero-3-phosphocholine + a fatty acid + H(+) [RHEA:36231]
  a 1-acyl-sn-glycero-3-phosphocholine + H2O => sn-glycerol 3-phosphocholine + a fatty acid + H(+) [RHEA:15177]
  1-hexadecanoyl-2-(5Z,8Z,11Z,14Z-eicosatetraenoyl)-sn-glycero-3-phosphocholine + H2O => 1-hexadecanoyl-sn-glycero-3-phosphocholine + (5Z,8Z,11Z,14Z)-eicosatetraenoate + H(+) [RHEA:40427]
  1,2-di-(5Z,8Z,11Z,14Z-eicosatetraenoyl)-sn-glycero-3-phosphocholine + H2O => 1-(5Z,8Z,11Z,14Z-eicosatetraenoyl)-sn-glycero-3-phosphocholine + (5Z,8Z,11Z,14Z)-eicosatetraenoate + H(+) [RHEA:41075]
  1-octadecanoyl-2-(5Z,8Z,11Z,14Z-eicosatetraenoyl)-sn-glycero-3-phosphocholine + H2O => 1-octadecanoyl-sn-glycero-3-phosphocholine + (5Z,8Z,11Z,14Z)-eicosatetraenoate + H(+) [RHEA:40519]
  1-hexadecanoyl-2-(9Z,12Z-octadecadienoyl)-sn-glycero-3-phosphocholine + H2O => (9Z,12Z)-octadecadienoate + 1-hexadecanoyl-sn-glycero-3-phosphocholine + H(+) [RHEA:40811]
  1-octadecanoyl-2-(9Z,12Z,15Z-octadecatrienoyl)-sn-glycero-3-phosphocholine + H2O => (9Z,12Z,15Z)-octadecatrienoate + 1-octadecanoyl-sn-glycero-3-phosphocholine + H(+) [RHEA:41307]
  1-(5Z,8Z,11Z,14Z-eicosatetraenoyl)-2-hexadecanoyl-sn-glycero-3-phosphocholine + H2O => 1-(5Z,8Z,11Z,14Z-eicosatetraenoyl)-sn-glycero-3-phosphocholine + hexadecanoate + H(+) [RHEA:41071]
  1-O-hexadecyl-2-(5Z,8Z,11Z,14Z)-eicosatetraenoyl-sn-glycero-3-phosphocholine + H2O => 1-O-hexadecyl-sn-glycero-3-phosphocholine + (5Z,8Z,11Z,14Z)-eicosatetraenoate + H(+) [RHEA:41067]
  1,2-di-(9Z-octadecenoyl)-sn-glycero-3-phospho-(1'-sn-glycerol) + H2O => 1-(9Z-octadecenoyl)-sn-glycero-3-phospho-(1'-sn-glycerol) + (9Z)-octadecenoate + H(+) [RHEA:41123]
  1-octadecanoyl-2-(5Z,8Z,11Z,14Z-eicosatetraenoyl)-sn-glycero-3-phosphate + H2O => 1-octadecanoyl-sn-glycero-3-phosphate + (5Z,8Z,11Z,14Z)-eicosatetraenoate + H(+) [RHEA:40451]
  1-hexadecanoyl-sn-glycero-3-phosphocholine + H2O => sn-glycerol 3-phosphocholine + hexadecanoate + H(+) [RHEA:40435]
  2-(prostaglandin E2)-sn-glycero-3-phosphoethanolamine + H2O => sn-glycero-3-phosphoethanolamine + prostaglandin E2 + H(+) [RHEA:53704]
  2-[(15S)-hydroxy-(5Z,8Z,11Z,13E)-eicosatetraenoyl]-sn-glycero-3-phosphocholine + H2O => (15S)-hydroxy-(5Z,8Z,11Z,13E)-eicosatetraenoate + sn-glycerol 3-phosphocholine + H(+) [RHEA:53700]
  2-[(15R)-hydroxy-(5Z,8Z,11Z,13E)-eicosatetraenoyl]-sn-glycero-3-phosphocholine + H2O => (15R)-hydroxy-(5Z,8Z,11Z,13E)-eicosatetraenoate + sn-glycerol 3-phosphocholine + H(+) [RHEA:53696]
  2-(prostaglandin E2)-sn-glycero-3-phosphocholine + H2O => prostaglandin E2 + sn-glycerol 3-phosphocholine + H(+) [RHEA:53692]
  2-[(11R)-hydroxy-(5Z,8Z,12E,14Z)-eicosatetraenoyl]-sn-glycero-3-phosphocholine + H2O => (11R)-hydroxy-(5Z,8Z,12E,14Z)-eicosatetraenoate + sn-glycerol 3-phosphocholine + H(+) [RHEA:53688]
  1-(5Z,8Z,11Z,14Z-eicosatetraenoyl)-2-O-hexadecyl-sn-glycero-3-phosphocholine + H2O => 2-O-hexadecyl-sn-glycero-3-phosphocholine + (5Z,8Z,11Z,14Z)-eicosatetraenoate + H(+) [RHEA:41271]
  1-octadecanoyl-2-(5Z,8Z,11Z,14Z-eicosatetraenoyl)-sn-glycero-3-phosphocholine + glycerol => 1-(5Z,8Z,11Z,14Z-eicosatetraenoyl)-glycerol + 1-octadecanoyl-sn-glycero-3-phosphocholine [RHEA:41099]
  1-octadecanoyl-2-(9Z,12Z,15Z-octadecatrienoyl)-sn-glycero-3-phosphocholine + glycerol => 1-(9Z,12Z,15Z-octadecatrienoyl)-glycerol + 1-octadecanoyl-sn-glycero-3-phosphocholine [RHEA:41087]
  Regulation: Activated by cytosolic calcium, which is necessary for binding to membrane lipids. Activated by phosphorylation in response to mitogenic stimuli.
  Location: Cytoplasm. Golgi apparatus membrane. Nucleus envelope
  Evidence for the pathway: by similarity
Member: Prostaglandin E synthase, gene PTGES, UniProt Q95L14, EC 5.3.99.3, 1.11.1.-, 2.5.1.18
  prostaglandin H2 => prostaglandin E2 [RHEA:12893]
  2-glyceryl-prostaglandin H2 => 2-glyceryl-prostaglandin E2 [RHEA:53324]
  prostaglandin G2 => (15S)-15-hydroperoxy-prostaglandin E2 [RHEA:64364]
  1-chloro-2,4-dinitrobenzene + glutathione = 2,4-dinitrophenyl-S-glutathione + chloride + H(+) [RHEA:51220]
  (5S)-hydroperoxy-(6E,8Z,11Z,14Z)-eicosatetraenoate + 2 glutathione = (5S)-hydroxy-(6E,8Z,11Z,14Z)-eicosatetraenoate + glutathione disulfide + H2O [RHEA:48620]
  prostaglandin H3 => prostaglandin E3 [RHEA:50452]
  Cofactors: glutathione
  Location: Membrane; Multi-pass membrane protein. Cytoplasm, perinuclear region
  Evidence for the pathway: by similarity
Member: Prostaglandin E synthase 2, gene PTGES2, UniProt Q66LN0, EC 5.3.99.3
  prostaglandin H2 => prostaglandin E2 [RHEA:12893] PMID:10446427, PMID:11866447, PMID:19393038
  prostaglandin H2 => (12S)-hydroxy-(5Z,8E,10E)-heptadecatrienoate + malonaldehyde [RHEA:48644]
  Regulation: Isomerase activity is increased by sulfhydril compounds. Dithiothreitol (DTT) is most effective, followed by glutathione (GSH) and 2-mercaptoethanol.
  Location: Microsome membrane; Single-pass membrane protein. [Prostaglandin E synthase 2 truncated form]: Cytoplasm
  Evidence for the pathway: experimental (PMID:10446427, PMID:11866447)
Member: Prostaglandin E synthase 3, gene PTGES3, UniProt Q3ZBF7, EC 5.3.99.3
  prostaglandin H2 = prostaglandin E2 [RHEA:12893]
  Location: Cytoplasm
  Function: Cytosolic prostaglandin synthase that catalyzes the oxidoreduction of prostaglandin endoperoxide H2 (PGH2) to prostaglandin E2 (PGE2). Molecular chaperone that localizes to genomic response elements in a hormone-dependent manner and disrupts receptor-mediated transcriptional activation, by promoting disassembly of transcriptional regulatory complexes. Facilitates HIF alpha proteins hydroxylation via interaction with EGLN1/PHD2, leading to recruit EGLN1/PHD2 to the HSP90 pathway.
  Evidence for the pathway: by similarity
Member: Prostaglandin G/H synthase 1, gene PTGS1, UniProt O62664, EC 1.14.99.1
  (5Z,8Z,11Z,14Z)-eicosatetraenoate + AH2 + 2 O2 => prostaglandin H2 + A + H2O [RHEA:23728]
  (5Z,8Z,11Z,14Z)-eicosatetraenoate + 2 O2 => prostaglandin G2 [RHEA:42596]
  prostaglandin G2 + AH2 => prostaglandin H2 + A + H2O [RHEA:42600]
  (9Z,12Z)-octadecadienoate + AH2 + O2 => (9R)-hydroxy-(10E,12Z)-octadecadienoate + A + H2O [RHEA:75447]
  (9Z,12Z)-octadecadienoate + AH2 + O2 => (9S)-hydroxy-(10E,12Z)-octadecadienoate + A + H2O [RHEA:75459]
  (9Z,12Z)-octadecadienoate + AH2 + O2 => (13S)-hydroxy-(9Z,11E)-octadecadienoate + A + H2O [RHEA:75451]
  (9Z,12Z)-octadecadienoate + AH2 + O2 => (13R)-hydroxy-(9Z,11E)-octadecadienoate + A + H2O [RHEA:75455]
  Cofactors: heme b
  Regulation: The cyclooxygenase activity is inhibited by nonsteroidal anti-inflammatory drugs (NSAIDs) including ibuprofen, flurbiprofen, ketoprofen, naproxen, flurbiprofen, anirolac, fenclofenac and diclofenac.
  Location: Microsome membrane; Peripheral membrane protein. Endoplasmic reticulum membrane; Peripheral membrane protein
  Evidence for the pathway: by similarity
Member: Prostaglandin G/H synthase 2, gene PTGS2, UniProt O62698, EC 1.14.99.1
  (5Z,8Z,11Z,14Z)-eicosatetraenoate + AH2 + 2 O2 => prostaglandin H2 + A + H2O [RHEA:23728]
  (5Z,8Z,11Z,14Z)-eicosatetraenoate + 2 O2 => prostaglandin G2 [RHEA:42596]
  prostaglandin G2 + AH2 => prostaglandin H2 + A + H2O [RHEA:42600]
  (5Z,8Z,11Z,14Z,17Z)-eicosapentaenoate + 2 O2 => prostaglandin G3 [RHEA:50444]
  prostaglandin G3 + AH2 => prostaglandin H3 + A + H2O [RHEA:50448]
  (8Z,11Z,14Z)-eicosatrienoate + 2 O2 => prostaglandin G1 [RHEA:50424]
  prostaglandin G1 + AH2 => prostaglandin H1 + A + H2O [RHEA:50432]
  2-(5Z,8Z,11Z,14Z)-eicosatetraenoyl-sn-glycero-3-phosphoethanolamine + 2 O2 => 2-(prostaglandin G2)-sn-glycero-3-phosphoethanolamine [RHEA:54204]
  2-(prostaglandin G2)-sn-glycero-3-phosphoethanolamine + AH2 => 2-(prostaglandin H2)-sn-glycero-3-phosphoethanolamine + A + H2O [RHEA:54208]
  2-(5Z,8Z,11Z,14Z)-eicosatetraenoyl-sn-glycero-3-phosphocholine + 2 O2 => 2-(prostaglandin G2)-sn-glycero-3-phosphocholine [RHEA:54212]
  2-(prostaglandin G2)-sn-glycero-3-phosphocholine + AH2 => 2-(prostaglandin H2)-sn-glycero-3-phosphocholine + A + H2O [RHEA:54216]
  (15S)-hydroperoxy-(5Z,8Z,11Z,13E)-eicosatetraenoate + AH2 => (15S)-hydroxy-(5Z,8Z,11Z,13E)-eicosatetraenoate + A + H2O [RHEA:48856]
  2-(5Z,8Z,11Z,14Z)-eicosatetraenoyl-sn-glycero-3-phosphocholine + AH2 + O2 => 2-[(15S)-hydroxy-(5Z,8Z,11Z,13E)-eicosatetraenoyl]-sn-glycero-3-phosphocholine + A + H2O [RHEA:53684]
  2-(5Z,8Z,11Z,14Z)-eicosatetraenoyl-sn-glycero-3-phosphocholine + AH2 + O2 => 2-[(15R)-hydroxy-(5Z,8Z,11Z,13E)-eicosatetraenoyl]-sn-glycero-3-phosphocholine + A + H2O [RHEA:53680]
  2-(5Z,8Z,11Z,14Z)-eicosatetraenoyl-sn-glycero-3-phosphocholine + AH2 + O2 => 2-[(11R)-hydroxy-(5Z,8Z,12E,14Z)-eicosatetraenoyl]-sn-glycero-3-phosphocholine + A + H2O [RHEA:53676]
  (9Z,12Z)-octadecadienoate + AH2 + O2 => 9-hydroxy-(10E,12Z)-octadecadienoate + A + H2O [RHEA:50864]
  (9Z,12Z)-octadecadienoate + AH2 + O2 => 13-hydroxy-(9Z,11E)-octadecadienoate + A + H2O [RHEA:50860]
  (5Z,8Z,11Z,14Z)-eicosatetraenoate + AH2 + O2 => (15R)-hydroxy-(5Z,8Z,11Z,13E)-eicosatetraenoate + A + H2O [RHEA:50856]
  (5Z,8Z,11Z,14Z)-eicosatetraenoate + AH2 + O2 => (11R)-hydroxy-(5Z,8Z,12E,14Z)-eicosatetraenoate + A + H2O [RHEA:50852]
  (5Z,8Z,11Z,14Z,17Z)-eicosapentaenoate + AH2 + O2 => (11R)-hydroxy-(5Z,8Z,12E,14Z,17Z)-eicosapentaenoate + A + H2O [RHEA:50848]
  (5Z,8Z,11Z,14Z,17Z)-eicosapentaenoate + AH2 + O2 => (18S)-hydroxy-(5Z,8Z,11Z,14Z,16E)-eicosapentaenoate + A + H2O [RHEA:50200]
  (5Z,8Z,11Z,14Z,17Z)-eicosapentaenoate + AH2 + O2 => (18R)-hydroxy-(5Z,8Z,11Z,14Z,16E)-eicosapentaenoate + A + H2O [RHEA:48836]
  (5Z,8Z,11Z,14Z,17Z)-eicosapentaenoate + AH2 + O2 => (15R)-hydroxy-(5Z,8Z,11Z,13E,17Z)-eicosapentaenoate + A + H2O [RHEA:48840]
  (5Z,8Z,11Z,14Z,17Z)-eicosapentaenoate + AH2 + O2 => (15S)-hydroxy-(5Z,8Z,11Z,13E,17Z)-eicosapentaenoate + A + H2O [RHEA:50196]
  (7Z,10Z,13Z,16Z,19Z)-docosapentaenoate + AH2 + O2 => 13R-hydroxy-(7Z,10Z,14E,16Z,19Z)-docosapentaenoate + A + H2O [RHEA:48852]
  (4Z,7Z,10Z,13Z,16Z,19Z)-docosahexaenoate + AH2 + O2 => 13-hydroxy-(4Z,7Z,10Z,14E,16Z,19Z)-docosahexaenoate + A + H2O [RHEA:48820]
  (5S)-hydroxy-(6E,8Z,11Z,14Z)-eicosatetraenoate + AH2 + O2 => (5S,15R)-dihydroxy-(6E,8Z,11Z,13E)-eicosatetraenoate + A + H2O [RHEA:48812]
  (4Z,7Z,10Z,13Z,16Z,19Z)-docosahexaenoate + AH2 + O2 => 17R-hydroxy-(4Z,7Z,10Z,13Z,15E,19Z)-docosahexaenoate + A + H2O [RHEA:48816]
  (5S)-hydroxy-(6E,8Z,11Z,14Z)-eicosatetraenoate + AH2 + O2 => (5S,15S)-dihydroxy-(6E,8Z,11Z,13E)-eicosatetraenoate + A + H2O [RHEA:48808]
  (5S)-hydroxy-(6E,8Z,11Z,14Z)-eicosatetraenoate + AH2 + O2 => (5S,11R)-dihydroxy-(6E,8Z,12E,14Z)-eicosatetraenoate + A + H2O [RHEA:48804]
  2-(5Z,8Z,11Z,14Z-eicosatetraenoyl)-glycerol + 2 O2 => 2-glyceryl-prostaglandin G2 [RHEA:45288]
  2-glyceryl-prostaglandin G2 + AH2 => 2-glyceryl-prostaglandin H2 + A + H2O [RHEA:45292]
  (5Z,8Z,11Z,14Z)-eicosatetraenoate + O2 => (15R)-hydroperoxy-(5Z,8Z,11Z,13E)-eicosatetraenoate [RHEA:42284]
  (5Z,8Z,11Z,14Z)-eicosatetraenoate + O2 => 11R-hydroperoxy-(5Z,8Z,12E,14Z)-eicosatetraenoate [RHEA:42280]
  (9Z,12Z)-octadecadienoate + AH2 + O2 => (9R)-hydroxy-(10E,12Z)-octadecadienoate + A + H2O [RHEA:75447]
  (9Z,12Z)-octadecadienoate + AH2 + O2 => (9S)-hydroxy-(10E,12Z)-octadecadienoate + A + H2O [RHEA:75459]
  (9Z,12Z)-octadecadienoate + AH2 + O2 => (13S)-hydroxy-(9Z,11E)-octadecadienoate + A + H2O [RHEA:75451]
  (9Z,12Z)-octadecadienoate + AH2 + O2 => (13R)-hydroxy-(9Z,11E)-octadecadienoate + A + H2O [RHEA:75455]
  Cofactors: heme b
  Location: Microsome membrane; Peripheral membrane protein. Endoplasmic reticulum membrane; Peripheral membrane protein. Nucleus inner membrane; Peripheral membrane protein. Nucleus outer membrane; Peripheral membrane protein
  Evidence for the pathway: by similarity
